# PAFAH1B1, platelet-activating factor acetylhydrolase 1b, regulatory subunit 1 (45kDa) (Macaca mulatta)

Lipid-related gene in the LIPID MAPS Proteome Database (LMP014471). Gene ID 574255. UniProt F7AE78.

Synonyms: LIS1;
Alternate names: platelet-activating factor acetylhydrolase 1b, regulatory subunit 1 (45kDa); platelet-activating factor acetylhydrolase IB subunit alpha; platelet activating factor acetylhydrolase 45 kDa subunit brain isoform;
Map Location: chromosome:16
Function: Positively regulates the activity of the minus-end directed microtubule motor protein dynein. May enhance dynein- mediated microtubule sliding by targeting dynein to the microtubule plus end. Required for several dynein- and microtubule-dependent processes such as the maintenance of Golgi integrity, the peripheral transport of microtubule fragments and the coupling of the nucleus and centrosome. Required during brain development for the proliferation of neuronal precursors and the migration of newly formed neurons from the ventricular/subventricular zone toward the cortical plate. Neuronal migration involves a process called nucleokinesis, whereby migrating cells extend an anterior process into which the nucleus subsequently translocates. During nucleokinesis dynein at the nuclear surface may translocate the nucleus towards the centrosome by exerting force on centrosomal microtubules. Also required for proper activation of Rho GTPases and actin polymerization at the leading edge of locomoting cerebellar neurons and postmigratory hippocampal neurons in response to calcium influx triggered via NMDA receptors. May also play a role in other forms of cell locomotion including the migration of fibroblasts during wound healing. Non-catalytic subunit of an acetylhydrolase complex which inactivates platelet-activating factor (PAF) by removing the acetyl group at the SN-2 position.
Similarity: Belongs to the WD repeat LIS1/nudF family.
Similarity: Contains 1 LisH domain. {ECO:0000256 HAMAP- Rule:MF_03141}.
Similarity: Contains 7 WD repeats. {ECO:0000256 HAMAP- Rule:MF_03141}.
Similarity: Contains LisH domain.
Subcellular Location: Cytoplasm, cytoskeleton {ECO:0000256 HAMAP- Rule:MF_03141}. Cytoplasm, cytoskeleton, microtubule organizing center, centrosome Cytoplasm, cytoskeleton, spindle Nucleus membrane Note=Localizes to the plus end of microtubules and to the centrosome. May localize to the nuclear membrane. Redistributes to axons during neuronal development. Also localizes to the microtubules of the manchette in elongating spermatids and to the meiotic spindle in spermatocytes.
Subunit: Can self-associate. Interacts with DCX, dynein, dynactin, IQGAP1, KATNB1, NDE1, NDEL1, NUDC and RSN. Interacts with DISC1, and this interaction is enhanced by NDEL1. Interacts with DAB1 when DAB1 is phosphorylated in response to RELN/reelin signaling. Component of cytosolic PAF-AH IB, which is composed of PAFAH1B1 (alpha), PAFAH1B2 (beta) and PAFAH1B3 (gamma) subunits. Trimer formation is not essential for the catalytic activity of the enzyme which is contributed solely by the PAFAH1B2 (beta) and PAFAH1B3 (gamma) subunits.
KEGG pathways: Ether lipid metabolism; Metabolic pathways
GO function: hydrolase activity (IEA)
GO process: adult locomotory behavior (IEA); brain morphogenesis (IEA); cellular component movement (IEA); cerebral cortex development (IEA); corpus callosum morphogenesis (IEA); establishment of mitotic spindle orientation (IEA); lipid catabolic process (IEA); microtubule organizing center organization (IEA); mitotic nuclear division (IEA); neuromuscular process controlling balance (IEA); transport (IEA)
GO component: astral microtubule (IEA); cell cortex (IEA); extracellular vesicular exosome (IEA); kinetochore (IEA); microtubule associated complex (IEA); microtubule organizing center (IEA); nuclear membrane (IEA)
Domains: Dynein_regulator_LIS1; G-protein beta WD-40 repeat; LisH dimerisation motif; LisH dimerisation motif, subgroup; WD40 repeat, conserved site; WD40-repeat-containing domain; WD40/YVTN repeat-like-containing domain; WD40_repeat